Role of EGF Receptor Signaling on Morphogenesis of Eyelid and Meibomian Glands
Role of EGF Receptor Signaling on Morphogenesis of Eyelid and Meibomian Glands. Fei Dong, et al. Exp Eye Res. 2017 Oct;163:58-63. PMC6287618, FIGURE 1

The EGFR signaling pathway is responsible for keratinocyte and mesenchymal cell proliferation and migration at the eyelid tip and meibomian gland epithelial cell proliferation. Ligands binding EGFR activates EGFR/ERK and EGFR/RhoA/ROCK/MAPK cascades and results in epithelial cell and eyelid stromal cell proliferation and migration at the tip of eyelid. The activation of EGFR upon ligand binding can activate a5b1 integrin and sphingosine-1-phosphate receptors S1PR, which mediates epithelial cell binding to ECM and cell proliferation via ERK signaling cascades (black arrows). Perturbations of the signaling cascades due to genetic mutations manifest Eye Open at Birth (EOB) phenotype and malformation of meibomian glands. EGFR ligands are regulated by multiple molecules and signals from both epithelial and mesenchymal cells. Adam 17, the sheddase, releases the membrane-bound EGFR ligands such as TGFα and Hb-EGF that serve as paracrine and autocrine to epithelial cells. Growth factor FGF10 and extracellular matrix component biglycan secreted from stromal cells modulate the expression of ligands through mesenchyme/epithelium interaction which contributes to eyelid fusion and formation of meibomian glands (blue arrows). The activation of EGFR signaling finally leads to cell proliferation, actin cytoskeleton formation and nuclear transactivation of related genes such as c-Jun, MAP3K1 and HB-EGF to regulate eyelid morphogenesis.

Candidate Homo sapiens genes, from OCR of the figure and alias matching: TGFA, FGF10, HBEGF, EGFR, ASB1, RHOA, MAP3K1
